Organism: Homo sapiens

Receptors in cell-cell communication lists:
- [this ligand] (Protocadherin beta-15): listed by CellChatDB v2, ConnectomeDB2025; PCDH signalling; cell-cell contact; inferred from the human pair; PMID 35253643, 32694982, 25171406
- DERL1 (Derlin-1): listed by NicheNet v1; predicted
- PLXNA3 (Plexin-A3): listed by NicheNet v1; predicted

Ligand: PCDHB15
Protein name: Protocadherin beta-15